Organism: Nostoc sp. (strain PCC 7120 / SAG 25.82 / UTEX 2576)

Sub-pathway: UMP from uracil
Step 1 of 1: Uracil phosphoribosyltransferase, gene upp (all2063), UniProt Q8YVB5, EC 2.4.2.9
  UMP + diphosphate = 5-phospho-alpha-D-ribose 1-diphosphate + uracil [RHEA:13017]
  Cofactors: Mg(2+)
  Regulation: Allosterically activated by GTP.
  Function: Catalyzes the conversion of uracil and 5-phospho-alpha-D-ribose 1-diphosphate (PRPP) to UMP and diphosphate.
  Evidence for the pathway: by sequence model

Pathway: UMP biosynthesis via salvage pathway (pyrimidine metabolism) in Nostoc sp. (strain PCC 7120 / SAG 25.82 / UTEX 2576).
